Esomeprazole strontium (USAN)
KEGG drug D10120
Also called: Esomeprazole strontium tetrahydrate

Properties
- Formula: (C17H18N3O3S)2. 4H2O. Sr
- Exact mass: 848.1616
- Mol weight: 848.4974

Efficacy
- Antisecretory (gastric acid), Anti-ulcerative, Proton pump inhibitor

Diseases
- Gastroesophageal reflux disease
- Gastric ulcer
- Duodenal ulcer
- Zollinger-Ellison syndrome

Targets
- ATP4A;
- ATP4B

Pathways of the targets
- Collecting duct acid secretion
- Gastric acid secretion

Metabolism
- Enzyme: CYP2C19, CYP3A4

Interactions
- Genomic biomarker: CYP2C19
- CYP induction: CYP1A2
- CYP inhibition: CYP2C19
- Drug interaction

Class
- Gastrointestinal agent
- DG01646  Proton pump inhibitor (PPI)
- DG01975  Agents for peptic ulcer
- DG01646  Proton pump inhibitor (PPI)
- Cyp substrate
- DG01639  CYP2C19 substrate
- DG01633  CYP3A substrate
- Cyp inhibitor
- DG01933  CYP2C19 inhibitor
- Cyp inducer
- DG01637  CYP1A2 inducer

Classification
- Anatomical Therapeutic Chemical (ATC) classification > A ALIMENTARY TRACT AND METABOLISM > A02 DRUGS FOR ACID RELATED DISORDERS > A02B DRUGS FOR PEPTIC ULCER AND GASTRO-OESOPHAGEAL REFLUX DISEASE (GORD) > A02BC Proton pump inhibitors > A02BC05 Esomeprazole
- USP drug classification > Gastrointestinal Agents > Proton Pump Inhibitors > Esomeprazole
- Target-based classification of drugs > Enzymes > Hydrolases > H+/K+ exchanging, polypeptide > Esomeprazole
- Cytochrome P450 interactions > CYP inhbitors > CYP2C19 > Esomeprazole
- Cytochrome P450 interactions > CYP inducers > CYP1A2 > Esomeprazole
- Cytochrome P450 interactions > CYP substrates > CYP2C19 > Esomeprazole
- Gastrointestinal agents [br08371.html] > Antiulcer agent
- Pharmacogenomic biomarkers in FDA drug labels [br08341.html] > Polymorphisms and germline mutations

Comment
- Benzimidazole derivative
- Treatment of gastric acid disorders
- ATC code:
- Chemical group:

Cross-references
- CAS:
- 934714-36-0
- PubChem:
- ChEMBL:
- LigandBox:
